MNXR206492: reaction in the MetaNetX namespace

Reaction: diphosphate + hydrogenobyrinate a,c-diamide + H(+) + 2 ADP + 2 L-glutamate = hydrogenobyrinate + 2 L-glutamine + 2 ATP + H2O
Mass and charge balanced.
Compounds:
- diphosphate (MNXM11; chebi:33019), HO7P2, charge -3, SMILES [H]OP(=O)([O-])OP(=O)([O-])[O-]
- hydrogenobyrinate a,c-diamide (MNXM1370920; metacycM:CPD-688), C45H58N6O12, charge -4, SMILES C/C1=C2/[NH2+][C@H]([C@H](CC(=O)[O-])[C@@]2(C)CCC(=O)[O-])[C@]2(C)N=C(/C(C)=C3\N=C(/C=C4\N=C1[C@@H](CCC(=O)[O-])C4(C)C)[C@@H](CCC(=O)[O-])[C@]3(C)CC(N)=O)[C@@H](CCC(=O)[O-])[C@]2(C)CC(N)=O
- H(+) (MNXM1; mnx:PROTON), H, charge 1, SMILES [H+]
- ADP (MNXM40333; chebi:456216), C10H12N5O10P2, charge -3, SMILES NC1=NC=NC2=C1N=CN2[C@@H]1O[C@H](COP(=O)([O-])OP(=O)([O-])[O-])[C@@H](O)[C@H]1O
- L-glutamate (MNXM741173; chebi:29985), C5H8NO4, charge -1, SMILES [NH3+][C@@H](CCC(=O)[O-])C(=O)[O-]
- hydrogenobyrinate (MNXM1371092; metacycM:CPD-687), C45H54N4O14, charge -6, SMILES C/C1=C2/[NH2+][C@H]([C@H](CC(=O)[O-])[C@@]2(C)CCC(=O)[O-])[C@]2(C)N=C(/C(C)=C3\N=C(/C=C4\N=C1[C@@H](CCC(=O)[O-])C4(C)C)[C@@H](CCC(=O)[O-])[C@]3(C)CC(=O)[O-])[C@@H](CCC(=O)[O-])[C@]2(C)CC(=O)[O-]
- L-glutamine (MNXM37; chebi:58359), C5H10N2O3, charge 0, SMILES NC(=O)CC[C@H]([NH3+])C(=O)[O-]
- ATP (MNXM3; chebi:30616), C10H12N5O13P3, charge -4, SMILES NC1=NC=NC2=C1N=CN2[C@@H]1O[C@H](COP(=O)([O-])OP(=O)([O-])OP(=O)([O-])[O-])[C@@H](O)[C@H]1O
- H2O (WATER; mnx:WATER), H2O, charge 0, SMILES [H]O[H]

The same reaction in each source database:
- VMH R05224: Water + 2 ATP + 2 L-glutamine + Hydrogenobyrinate => h + 2 ADP + 2 L-glutamate + Diphosphate + Hydrogenobyrinate a,c diamide
